Organism: Escherichia fergusonii (strain ATCC 35469 / DSM 13698 / CCUG 18766 / IAM 14443 / JCM 21226 / LMG 7866 / NBRC 102419 / NCTC 12128 / CDC 0568-73)

Sub-pathway: L-tryptophan from chorismate
Step 5 of 5: Tryptophan synthase alpha chain, gene trpA (EFER_1696), UniProt B7LS20, EC 4.2.1.20
  (1S,2R)-1-C-(indol-3-yl)glycerol 3-phosphate + L-serine = D-glyceraldehyde 3-phosphate + L-tryptophan + H2O [RHEA:10532]
  Evidence for the pathway: by sequence model
Step 5 of 5: Tryptophan synthase beta chain, gene trpB (EFER_1695), UniProt B7LS19, EC 4.2.1.20
  (1S,2R)-1-C-(indol-3-yl)glycerol 3-phosphate + L-serine = D-glyceraldehyde 3-phosphate + L-tryptophan + H2O [RHEA:10532]
  Cofactors: pyridoxal 5'-phosphate
  Evidence for the pathway: by sequence model

Pathway: L-tryptophan biosynthesis (amino-acid biosynthesis) in Escherichia fergusonii (strain ATCC 35469 / DSM 13698 / CCUG 18766 / IAM 14443 / JCM 21226 / LMG 7866 / NBRC 102419 / NCTC 12128 / CDC 0568-73).
